NPC2, Niemann-Pick disease, type C2 (Macaca mulatta)

Lipid-related gene in the LIPID MAPS Proteome Database (LMP014420). Gene ID 699881. UniProt F7HRU3.

Alternate names: epididymal secretory protein E1;
Map Location: chromosome:7
KEGG pathways: Lysosome
GO function: cholesterol binding (IEA)
GO process: cholesterol efflux (IEA); cholesterol homeostasis (IEA); intracellular cholesterol transport (IEA); response to virus (IEA)
GO component: extracellular vesicular exosome (IEA); lysosome (IEA)
Domains: Immunoglobulin E-set; MD-2-related lipid-recognition domain